(1,4)-β-D-xylan degradation

Organisms with evidence: Arabidopsis thaliana, Fragaria x ananassa
Source: PlantCyc 17.0

Identifier: PWY-6717
Pathway class: Glycan Pathways; Xylan Degradation
Linked pathways: a xylan -> xylan biosynthesis
Expected taxonomic range: Eukaryota; Bacteria
References: PMID 17615411, 9118232, 15944805, 21120468

Summary:
Xylan is found in the cell walls of plants and some green and red algae, and is the major constituent of hemicellulose. By far the more common type of xylan is a (1→4)-β-D-xylan, a linear polymer of β-D-xylopyranose residues linked by (1→4) glycosidic bonds. This polysaccharide backbone is often decorated by additional sugars, forming complex polymers such as arabinoxylan and glucuronoxylan. Arabinoxylans have been identified in wheat, rye, barley, oat, rice, sorghum, as well as in some other plants: pangola grass, bamboo shoots and rye grass. Glucuronoxylans and glucuronoarabinoxylans are located mainly in the secondary wall and function as an adhesive by forming covalent and non-covalent bonds with lignin, cellulose and other polymers essential to the integrity of the cell wall. Angiosperm (hardwood) glucuronoxylans also have a high rate of substitution (70–80%) by acetyl groups, at position 2 and/or 3 of the β-D-xylopyranosyl The degradation of cell wall is immensely important in industrial production as a supplement in animal feed, food and beverages, textiles, bleaching and production of biofuels. The main enzymes involved in xylan degradation are the xylanases. These enzymes are produced mainly by microorganisms that break down plant cell walls, but are also present in marine algae, protozoans, crustaceans, insects, snails and seeds of land plants [PMID 9118232]. The principle source of xylanases for the industry are filamentous fungi, since they secrete these enzymes into the medium and their xylanase levels are very high [PMID 15944805]. In recent years there has been a focus on xylanases from extremophiles that can withstand high temperatures and extreme pH found during industrial processes [PMID 21120468]. Due to the complex structure of xylan polymers, degradation requires a number of different types of enzymes working in tandem. These include endoxylanases (EC 3.2.1.8, endo-1,4-β-xylanase; EC 3.2.1.136, glucuronoarabinoxylan endo-1,4-β-xylanase), β-xylosidases (EC 3.2.1.156, oligosaccharide reducing-end xylanase; EC 3.2.1.37, xylan 1,4-β-xylosidase), ferulate esterases (EC 3.1.1.73), acetylxylan esterases (EC 3.1.1.72), α-glucuronidases (EC 3.2.1.139), arabinases (EC 3.2.1.99 and arabinofuranosidases (EC 3.2.1.55).

Reactions in order:
1. a (1→4)-β-D-xylan + n H2O => n (1->4)-β-D-xylan oligosaccharide (EC 3.2.1, 3.2.1, 3.2.1.8, 3.2.1; 3.2.1.8-RXN)
   enzyme: endo-1,4-beta-xylanase [Arabidopsis thaliana], encoded by XYN1 (AT1G58370)
2. a (1->4)-β-D-xylan oligosaccharide + n H2O => n β-D-xylopyranose (EC 3.2.1.37; 3.2.1.37-RXN)
   enzyme: xylan 1,4-beta-xylosidase [Arabidopsis thaliana], encoded by AT1G68560, AT3G14050, AT5G64570, ARAF1 (AT3G10740)

Genes (5): XYN1, AT1G68560, AT3G14050, AT5G64570, ARAF1
